Pathophysiological Implication of Pattern Recognition Receptors in Fetal Membranes Rupture: RAGE and NLRP Inflammasome
Pathophysiological Implication of Pattern Recognition Receptors in Fetal Membranes Rupture: RAGE and NLRP Inflammasome. Helena Choltus, et al. Biomedicines. 2021 Sep;9(9):1123. PMC8466405, F4

RAGE signaling pathway. Following the binding of its ligands, RAGE can induce different proinflammatory pathways, implicating some adaptor intracellular proteins (TIRAP, MyD88, Dia-1). This activation results in the induction of proinflammatory gene transcription (TNFα, cyclooxygenase 2, IL1β, IL6, IL8), thus maintaining the inflammation phenomenon.

Automatic matches of the figure's words to Homo sapiens gene names (unchecked): TIRAP, MYD88, IL6
